Ahsa1 (MGI:MGI:2387603)
GO-CAM causal activity model. Organism: Mus musculus.

Annotated activities:
- Ahsa1 has ATPase activator activity [sequence orthology: GO_REF:0000008]
- Ahsa1 has protein-folding chaperone binding [sequence orthology: GO_REF:0000008]